MNXR136053: Chitin synthase 1

Reaction: UDP-N-acetyl-alpha-D-galactosamine = UDP + Chitin
Not balanced or not checked.
Compounds:
- UDP-N-acetyl-alpha-D-galactosamine (MNXM1100890; chebi:67138), C17H25N3O17P2, charge -2, SMILES CC(=O)N[C@H]1[C@@H](OP(=O)([O-])OP(=O)([O-])OC[C@H]2O[C@@H](N3C=CC(=O)NC3=O)[C@H](O)[C@@H]2O)O[C@H](CO)[C@H](O)[C@@H]1O
- UDP (MNXM1102128; chebi:58223), C9H11N2O12P2, charge -3, SMILES O=C1C=CN([C@@H]2O[C@H](COP(=O)([O-])OP(=O)([O-])[O-])[C@@H](O)[C@H]2O)C(=O)N1
- Chitin (MNXM46301; seedM:cpd11683)

The same reaction in each source database:
- ModelSEED rxn09490 (Chitin synthase 1; CHS1): UDP-N-acetyl-D-galactosamine = UDP + Chitin
